Organism: Homo sapiens

Regulation collected from pathway and interaction resources:
1. HIF1A (Hypoxia-inducible factor 1-alpha) induces transcription of [this gene product] [TransmiR; PMID 27783707]

Target: hsa-miR-1271-5p
Identifier: MIMAT0005796